Proteins that act on one lipid class (a kind of 1-acylglycero-3-phospho-1-inositol), from SwissLipids.
SMILES: O[C@H](COC([*])=O)COP([O-])(=O)O[C@H]1[C@H](O)[C@@H](O)[C@H](O)[C@@H](O)[C@H]1O

Proteins acting on it or on its members in Saccharomyces cerevisiae (strain ATCC 204508 / S288c) (Baker's yeast): PLB1 (Lysophospholipase 1), ALE1 (Lysophospholipid acyltransferase), SLC1 (1-acyl-sn-glycerol-3-phosphate acyltransferase)
Proteins acting on it or on its members in Homo sapiens (Human): LCLAT1 (Lysocardiolipin acyltransferase 1), MBOAT7 (Membrane-bound acylglycerophosphatidylinositol O-acyltransferase MBOAT7)
Proteins acting on it or on its members in Caenorhabditis elegans: mboa-7 (Membrane-bound acylglycerophosphatidylinositol O-acyltransferase mboa-7)
Proteins acting on it or on its members in Mus musculus (Mouse): Lclat1 (Lysocardiolipin acyltransferase 1), Agpat3 (1-acyl-sn-glycerol-3-phosphate acyltransferase gamma)
Proteins acting on it or on its members in Rattus norvegicus (Rat): Aspg (60 kDa lysophospholipase)
Proteins acting on it or on its members in Drosophila melanogaster (Fruit fly): frj (Membrane-bound acylglycerophosphatidylinositol O-acyltransferase frj)

The entry described above is 1-acyl-sn-glycero-3-phospho-1D-myo-inositol.